Regulon: CelR2 regulon
Organism: Vibrio cholerae O1 biovar eltor str. N16961
Source: RegPrecise 3
Regulator type: Transcription factor
Regulation mode: repressor
Size: 2 genes in 1 operons
Method: comparative genomics reconstruction; positions are relative to the first gene's start codon
Biological process: Cellobiose utilization
Effector: Cellobiose-6-phosphate
Regulator family: LacI
Regulator locus tag: VC1557
Regulog: CelR2 - Vibrionales

Regulated operons:
- bglA-celR2. Sites: TTTTGTAACCGGTTTCAGAA at -110 (score 6.6); TTCAGAAACTGGTTACATTG at -97 (score 5.4). Genes: bglA (VC1558): 6-phospho-beta-glucosidase (EC 3.2.1.86); celR2 (VC1557): Transcriptional regulator for cellobiose utilization, LacI family.
